Reaction: Digalactosyl-diacylglycerol(20:5(5Z,8Z,11Z,14Z,17Z)/16:1(9Z)) + 1,2-dihexadecanoyl-sn-glycerol = 1,2-Diacyl-3-O-galactosyl-sn-glycerol(20:5(5Z,8Z,11Z,14Z,17Z)/16:1(9Z)) + 1,2-Diacyl-3-beta-D-galactosyl-sn-glycerol (n-C16)
Not balanced or not checked.

The same reaction in each source database:
- BiGG: 1,2-Diacyl-sn-glycerol (dihexadecanoyl, n-C16:0) + Digalactosyl-diacylglycerol(20:5(5Z,8Z,11Z,14Z,17Z)/16:1(9Z)) = 1,2-Diacyl-3-beta-D-galactosyl-sn-glycerol (n-C16) + 1,2-Diacyl-3-O-galactosyl-sn-glycerol(20:5(5Z,8Z,11Z,14Z,17Z)/16:1(9Z))

Names: Galactolipid galactosyltransferase(20:5(5Z,8Z,11Z,14Z,17Z)/16:1(9Z))

Source identifiers: BiGG GGGT_EPA_HDE_4_c
MetaNetX MNXR157602
